A drug

Properties
  Formula: C18H23NO3S
  Exact mass: 333.1399
  Mol weight: 333.45

Efficacy
  Antidiabetic, Peroxisome proliferator-activated receptor (PPAR) gamma agonist

Targets
  NR1C3 (PPARG)

Pathways of the targets
  PPAR signaling pathway (hsa03320)

Class
  Antidiabetic agent
  DG01685  Insulin sensitizer
  DG01795  PPAR gamma agonist
  DG01683  Thiazolidinedione type PPAR agonist
  DG02044  Hypoglycemic agent
  DG01683  Thiazolidinedione type PPAR agonist

Name of this drug: Ciglitazone (USAN/INN)
KEGG drug D03493

Classification
  Drug groups > Antidiabetic agent > DG01685  Insulin sensitizer > DG01795  PPAR gamma agonist > DG01683  Thiazolidinedione type PPAR agonist
  Drug groups > Antidiabetic agent > DG02044  Hypoglycemic agent > DG01683  Thiazolidinedione type PPAR agonist
  Target-based classification of drugs > Nuclear receptors > Thyroid hormone like receptors > Peroxisome proliferator-activated receptor (PPAR) > NR1C3 (PPARG)

Comment
  Thiazolidinedione derivative

Cross-references
  CAS: 74772-77-3
  PubChem: 17397629
  ChEBI: 64227
  LigandBox: D03493
  J-GLOBAL: J20.561C
